MNXR191525: reaction in the MetaNetX namespace

Reaction: 4-[(1E)-3-carboxy-3-oxoprop-1-en-1-yl]-2,3-dihydro-1H-pyrrole-2-carboxylate (MNXM10160) + H2O (WATER) = 5-(L-alanin-3-yl)-2-hydroxy-cis,cis-muconate 6-semialdehyde (MNXM1368852)
Mass and charge balanced.

The same reaction in each source database:
- MetaCyc RXN-12854: 2,3-seco-dopa => 4-[(1E)-3-carboxy-3-oxoprop-1-en-1-yl]-2,3-dihydro-1H-pyrrole-2-carboxylate + H2O
